Peptidoglycan biosynthesis in Leuconostoc mesenteroides

Class: Cell wall biogenesis

Member: D-alanine--D-alanine ligase, gene ddl, UniProt Q48745, EC 6.3.2.4
  2 D-alanine + ATP = D-alanyl-D-alanine + ADP + phosphate + H(+) [RHEA:11224]
  Cofactors: Mg(2+), Mn(2+)
  Location: Cytoplasm
  Evidence for the pathway: by sequence model
